Reaction: apo-L-cysteinyl(155)-[C-phycocyanin beta-subunit] (MNXM1090275) + (2R,3E)-phycocyanobilin (MNXM1371522) = phycocyanobilin-L-cysteinyl(155)-[C-phycocyanin beta-subunit] (MNXM1090277)
Not balanced or not checked.
Compounds:
- apo-L-cysteinyl(155)-[C-phycocyanin beta-subunit] (MNXM1090275; rheaG:11245)
- (2R,3E)-phycocyanobilin (MNXM1371522; chebi:85275), C33H36N4O6, charge -2, SMILES C/C=C1C(=C/C2=N/C(=C\C3=C(CCC(=O)[O-])C(C)=C(/C=C4\NC(=O)C(CC)=C4C)N3)C(CCC(=O)[O-])=C2C)/NC(=O)[C@@H]/1C
- phycocyanobilin-L-cysteinyl(155)-[C-phycocyanin beta-subunit] (MNXM1090277; rheaG:11247)

The same reaction in each source database:
- Rhea: phycocyanobilin-L-cysteinyl(155)-[C-phycocyanin beta-subunit] = apo-L-cysteinyl(155)-[C-phycocyanin beta-subunit] + (2R,3E)-phycocyanobilin

Names: phycobiliprotein beta-cysteine-155 phycobilin lyase
EC numbers: 4.4.1.30 (phycobiliprotein beta-cysteine-155 phycobilin lyase)
Source identifiers: Rhea 45512
MetaNetX MNXR168688
